# teichoic acid beta-1,3-glucosyltransferase
KEGG ortholog K25650
EC: 2.4.1.-

[Reactions catalysed]
  UDP-D-glucose + G13195 <=> UDP + G13196 (R12817)

[Pathways]
  Teichoic acid biosynthesis (map00552)

[Functional classification]
  KEGG Orthology (KO) > Brite Hierarchies > Protein families: metabolism > Glycosyltransferases
  Glycosyltransferases > Polysaccharide > Bacterial polysaccharide (excluding LPS)

[Cross-references]
  COG: COG1215
  CAZy: GT2

[References]
  Denapaite D et al. Biosynthesis of teichoic acids in Streptococcus pneumoniae and closely related species: lessons from genomes. Microb Drug Resist 18:344-58 (2012) doi:10.1089/mdr.2012.0026
